Pathway figure: Signaling of the VEGF Ligands, Receptors, and the Inhibitors of the VEGFA Pathway
Paper: Angiogenesis in Breast Cancer Progression, Diagnosis, and Treatment. Chikezie O. Madu, et al. J Cancer. 2020;11(15):4474-4494. PMC7255381, F4
Automatic matches of the figure's words to Homo sapiens gene names (unchecked): VEGFB, PIGF, VEGFA, NRP1, NRP2
Automatic matches of the figure's words to Mus musculus gene names (unchecked): Vegfb, Pigf, Vegfa, Nrp1, Nrp2, ras

Caption: Signaling of the VEGF Ligands, Receptors, and the Inhibitors of the VEGFA Pathway. The VEGF family of ligands and their receptor-binding patterns are shown at the top. VEGF ligand family members, VEGFA, -B, -C, -D, and placental growth factor (PIGF), selectively bind to three tyrosine kinase receptors, VEGFR1, VEGFR2, and VEGFR3. As co-receptors of VEGFR2 and VEGFR3, neuropilin 1 and 2 (NRP1 and NRP2) modulate their signaling pathways. The soluble VEGFR1 (sVEGFR1) inhibits the signaling of VEGFR1 and VEGFR2 by sequestering free ligands. The different VEGF pathway inhibitors and their targets are indicated with red. Downstream VEGFR signaling pathways are shown on the bottom. VEGFR activates many proteins through PKC or PI3K. The activation of downstream signal transduction molecules leads to numerous distinct biological processes as indicated in the diagram.
